Gut microbiota: A new therapeutic target for diabetic cardiomyopathy
Gut microbiota: A new therapeutic target for diabetic cardiomyopathy. Suxin Yuan, et al. Front Pharmacol. 2022;13:963672. PMC9461091, F2

Insulin mechanisms in cardiac glucose regulation. 1) Insulin resistance may occur when cardiomyocytes are exposed to high glucose. 2) The phosphatidylinositol 3-kinase (PI3K)/protein kinase B (Akt) signaling pathway stimulates the translocation of glucose transporter type 4 (GLUT4) to the membrane, thereby resulting in glucose uptake to cells of the heart. However, in a knockout model of the cardiac insulin receptor, cardiac glucose uptake is reduced, resulting in mitochondrial dysfunction, and increased cardiac reactive oxygen species (ROS) production. 3) Mitochondrial dysfunction occurs when the PPARγ coactivator 1α (PGC-1α)/AMP-activated protein kinase (AMPK) signaling pathway is impaired. 4) The level of autophagy may be reduced when the phosphatidylinositol 3-kinase (PI3K)/protein kinase B (Akt)/mammalian target of rapamycin1 (mTORC1) pathway is activated.
